avenacin A-2 biosynthesis

1 reaction in ModelSEED biochemistry, ordered through shared intermediates.

1. des-acyl avenacin A  acyltransferase (rxn46595): benzenecarboxylic acid beta-D-glucose ester + des-acyl avenacin A <=> D-Glucose + avenacin A-2

Classes: Triterpenoid Biosynthesis; Terpenoid Biosynthesis; Secondary Metabolite Biosynthesis

Contained in: superpathway of avenacin A biosynthesis